Candidate Homo sapiens genes, from OCR of the figure and alias matching: YTHDF2, TP53, LCN2, ALKBH3, PML, PYCR1, YTHDC1, SCD, KDM3A, NRP2, CCND1, YY1, METTL14, LDHA, METTL18, METTL17, METTL22, METTL16, FDX1, RUBCNL, BECN1, CXCL1, NSUN2, STAT3, SLC4A4, VEGFA, BZW2, IDH3G, SRSF10, USP39, PGK1, G6PD

Caption: The impact and mechanisms of lactylation in various cancers. Lactylation modification regulates gene expression and protein function through various signaling pathways, thereby promoting tumor progression in multiple cancer types. This figure illustrates the role of lactylation in different tumors, including (A) ocular melanoma, (B) hepatocellular carcinoma, (C) gastric cancer, (D) colorectal cancer, (E) clear cell renal cell carcinoma, (F) bladder carcinoma, (G) anaplastic thyroid cancer, (H) prostate cancer, (I) lung carcinoma, (J) breast cancer, and (K) endometrial carcinoma/cervical carcinoma. In each of these cancers, lactylation contributes to malignancy through distinct molecular mechanisms. Arrows indicate activation; bar‐headed lines indicate inhibition; up/down arrows indicate molecular upregulation or downregulation. Abbreviations: ABC, ATP‐binding cassette; ABCF1, ATP binding cassette subfamily F member 1; AKT, protein kinase B; ATF5, activating transcription factor 5; BZW2, basic leucine zipper and W2 domain containing 2; BECN1, beclin 1; BRAFV600E, B‐Raf proto‐oncogene, serine/threonine kinase V600E mutation; CCND1, cyclin D1; c‐Myc, cellular myelocytomatosis oncogene; CircXRN2, circular RNA derived from XRN2; DCBLD1, discoidin, CUB and LCCL domain containing 1; eEF1A2, eukaryotic translation elongation factor 1 alpha 2; ENO1, enolase 1; FDX1, ferredoxin 1; G6PD, glucose‐6‐phosphate dehydrogenase; GCLC, glutamate‐cysteine ligase catalytic subunit; GLUT3, glucose transporter type 3; GSH, glutathione; H3K18la, histone 3 lysine 18 lactylation; H4K12la, histone 4 lysine 12 lactylation; H4K16la, histone 4 lysine 16 lactylation; H4K8la, histone 4 lysine 8 lactylation; H3K9la/18la/56la, histone 3 lysine 9/18/56 lactylation; H3K9me2, histone 3 lysine 9 dimethylation; HIF‐1α, hypoxia‐inducible factor 1 alpha; HPV16, human papillomavirus type 16; IDH3G, isocitrate dehydrogenase 3 gamma; IGF2BP3, insulin‐like growth factor 2 mRNA binding protein 3; IRS1, insulin receptor substrate 1; KAT8, lysine acetyltransferase 8; KDM3A, lysine demethylase 3A; KIAA1199, cell migration‐inducing protein (CEMIP); LCN2, lipocalin 2; LDHA, lactate dehydrogenase A; LKB1, liver kinase B1; METTL16, methyltransferase 16; mTOR, mechanistic target of rapamycin; NEAT1, nuclear paraspeckle assembly transcript 1; NF‐κB, nuclear factor kappa B; NRF2, nuclear factor erythroid 2–related factor 2; NRP2, neuropilin 2; NSUN2, NOP2/sun RNA methyltransferase family member 2; PCK2, phosphoenolpyruvate carboxykinase 2; PDGFRβ, platelet derived growth factor receptor beta; PER1, period circadian regulator 1; PGK1, phosphoglycerate kinase 1; PML, promyelocytic leukemia protein; PPP, pentose phosphate pathway; PYCR1, pyrroline‐5‐carboxylate reductase 1; RUBCNL, rubicon like autophagy enhancer; SCD, stearoyl‐CoA desaturase; SLC4A4, solute carrier family 4 member 4; Sp1, specificity protein 1; SRSF10, serine and arginine rich splicing factor 10; STAT3, signal transducer and activator of transcription 3; TOP2A, DNA topoisomerase II alpha; TP53, tumor protein P53; USP39, ubiquitin specific peptidase 39;VCAM1, vascular cell adhesion molecule 1; VEGFA, vascular endothelial growth factor A; VHL, von Hippel‐Lindau tumor suppressor; WDR74, WD repeat domain 74; YBX1, Y‐box binding protein 1; YTHDC1, YTH domain containing protein 1; YTHDF2, YTH domain family protein 2; YY1, yin yang 1
Paper: Lactylation in cancer biology: Unlocking new avenues for research and therapy. Xiaoyu Hou, et al. Cancer Commun (Lond). 2025 Nov;45(11). PMC12629867, F2
Pathway figure: Impact and mechanisms of lactylation in various cancers
